Reaction: H2O + sn-Glycero 3-phosphoethanolamine <-> sn-Glycerol 3-phosphate + Ethanolamine (SABIO-RK)

Arabidopsis thaliana: glycerophosphodiester phosphodiesterase (EC 3.1.4.46), GDPDL1 (Q7Y208). Source: Characterization of the Arabidopsis glycerophosphodiester phosphodiesterase (GDPD) family reveals a role of the plastid-localized AtGDPD1 in maintaining cellular phosphate homeostasis under phosphate starvation (PMID 21323773).
  - sn-Glycero 3-phosphoethanolamine + H2O => sn-Glycerol 3-phosphate + Ethanolamine; cofactor Ca2+; concentration(Glycerophosphoethanolamine) 0.0005 M, concentration(Ca2+) 0.005 M, Vmax 4.617e-05 ± 3.5e-06 mol s^-1 g^-1
  - sn-Glycero 3-phosphoethanolamine + H2O => Ethanolamine + sn-Glycerol 3-phosphate; cofactor Mg2+; concentration(Mg2+) 0.005 M, concentration(Glycerophosphoethanolamine) 0.0005 M, Vmax 1.3e-05 ± 1.5e-06 mol s^-1 g^-1
Arabidopsis thaliana: glycerophosphodiester phosphodiesterase (EC 3.1.4.46), GDPD1 (Q9SGA2). Source: Characterization of the Arabidopsis glycerophosphodiester phosphodiesterase (GDPD) family reveals a role of the plastid-localized AtGDPD1 in maintaining cellular phosphate homeostasis under phosphate starvation (PMID 21323773).
  - sn-Glycero 3-phosphoethanolamine + H2O => Ethanolamine + sn-Glycerol 3-phosphate; cofactor Ca2+; concentration(Glycerophosphoethanolamine) 0.0005 M, concentration(Ca2+) 0.005 M, Vmax 3.35e-05 ± 2.667e-06 mol s^-1 g^-1
  - H2O + sn-Glycero 3-phosphoethanolamine => sn-Glycerol 3-phosphate + Ethanolamine; cofactor Mg2+; Vmax 0.0001688 ± 6.5e-06 mol s^-1 g^-1, concentration(Glycerophosphoethanolamine) 0.0005 M, concentration(Mg2+) 0.005 M
Escherichia coli: glycerophosphocholine phosphodiesterase (EC 3.1.4.2), glpQ (P09394). Source: Purification and characterization of glpQ-encoded glycerophosphodiester phosphodiesterase from Escherichia coli K-12 (PMID 2829735).
  - sn-Glycero 3-phosphoethanolamine + H2O => sn-Glycerol 3-phosphate + Ethanolamine; activated by Ca2+; pH 9, 25 °C; Vmax 0.00355 mol s^-1 g^-1, Km(sn-Glycero 3-phosphoethanolamine) 0.00024 M, concentration(Ca2+) 1e-05 M
Escherichia coli: glycerophosphodiester phosphodiesterase (EC 3.1.4.46), glpQ (P09394). Source: Periplasmic glycerophosphodiester phosphodiesterase of Escherichia coli, a new enzyme of the glp regulon (PMID 6304089).
  - sn-Glycero 3-phosphoethanolamine + H2O => Ethanolamine + sn-Glycerol 3-phosphate; activated by Ca2+; pH 9, 25 °C; Km(sn-Glycero 3-phosphoethanolamine) 0.0002 M, Vmax 0.0003833 katal g^-1, concentration(sn-Glycero 3-phosphoethanolamine) 0 to 0.0005 M, concentration(unknown compound) 0.0002 to 0.002 mg/ml, concentration(Ca2+) 0.01 M